Cers6, ceramide synthase 6 (Mus musculus)

Lipid-related gene in the LIPID MAPS Proteome Database (LMP002242). Gene ID 241447. UniProt Q8C172.

Synonyms: 4732462C07Rik; AW544719; Lass6; T1L
Alternate names: ceramide synthase 6; longevity assurance homolog 6; LAG1 homolog, ceramide synthase 6; LAG1 longevity assurance homolog 6
Map Location: 2 C2 2
Function: May be involved in sphingolipid synthesis or its regulation. {ECO:0000269 PubMed:15823095}.
Ptm: Glycosylation on Asn-18 is not necessary for function. {ECO:0000269 PubMed:15823095}.
Similarity: Contains 1 homeobox DNA-binding domain. {ECO:0000255 PROSITE-ProRule:PRU00108}.
Similarity: Contains 1 TLC (TRAM/LAG1/CLN8) domain. {ECO:0000255 PROSITE-ProRule:PRU00205}.
Subcellular Location: Nucleus membrane {ECO:0000255 PROSITE- ProRule:PRU00108}; Multi-pass membrane protein {ECO:0000305}. Endoplasmic reticulum membrane {ECO:0000269 PubMed:15823095}; Multi-pass membrane protein {ECO:0000269 PubMed:15823095}.
Tissue Specificity: Broadly expressed, with highest levels in kidney and brain. {ECO:0000269 PubMed:15823095}.
KEGG pathways: Sphingolipid metabolism
BioCyc pathways: ceramide biosynthesis
GO function: DNA binding (IEA); sphingosine N-acyltransferase activity (IDA)
GO process: ceramide biosynthetic process (IDA); sphingolipid biosynthetic process (IDA)
GO component: endoplasmic reticulum (IDA); integral component of membrane (IEA); nucleus (IEA)
Domains: Homeobox domain; Homeodomain-like; Longevity assurance, LAG1/LAC1; TRAM/LAG1/CLN8 homology domain